Cdc20:phosph-APC/C:Securin complex (Cdc20:phosph-APC/C:Securin complex [cytosol])
Signalling relations curated in SPIKE. Organism: Homo sapiens.
Generated from Reactome Cdc20_phosph_APC_C_Securin_complex__cytosol_1

- Complex with members: Cdc20:Phospho-APC/C, PTTG1